MNXR187107: reaction in the MetaNetX namespace

Reaction: (E)-caffeate (MNXM1370997) + H(+) (MNXM1) + pyruvate (MNXM23) = ground state fungal oxyluciferin (MNXM818712) + H2O (WATER)
Mass and charge balanced.
Compounds:
- (E)-caffeate (MNXM1370997; chebi:57770), C9H7O4, charge -1, SMILES O=C([O-])/C=C/C1=CC(O)=C(O)C=C1
- H(+) (MNXM1; mnx:PROTON), H, charge 1, SMILES [H+]
- pyruvate (MNXM23; chebi:15361), C3H3O3, charge -1, SMILES CC(=O)C(=O)[O-]
- ground state fungal oxyluciferin (MNXM818712; metacycM:CPD-20618), C12H9O6, charge -1, SMILES O=C(/C=C/C1=CC=C(O)C(O)=C1)/C=C(/O)C(=O)[O-]
- H2O (WATER; mnx:WATER), H2O, charge 0, SMILES [H]O[H]

The same reaction in each source database:
- MetaCyc RXN-19086: ground state fungal oxyluciferin + H2O => trans-caffeate + pyruvate + H+
- ModelSEED rxn46843: H2O + ground state (2E,5E)-6-(3,4-dihydroxyphenyl)-2-hydroxy-4-oxohexa-2,5-dienoate = Pyruvate + H+ + Caffeate
